MleR regulon
Lactococcus lactis subsp. lactis Il1403, RegPrecise 3

Biological process: Malate utilization
Effector: L-malate
Regulator family: LysR
Regulator locus tag: L0148
Regulog: MleR - Streptococcaceae
Regulator type: Transcription factor
Regulation mode: activator
Size: 2 genes in 1 operons
Method: comparative genomics reconstruction; positions are relative to the first gene's start codon

Regulated operons:
Operon mleS-mleP
  Site: ATAAATAAAATTTAT at -103 (score 5.9)
  mleS (L121483): Malolactic enzyme
  mleP (L123159): Malate permease
